Reaction: O2 + beta-D-Glucose <-> H2O2 + D-Glucono-1,5-lactone (SABIO-RK)

Aspergillus niger: glucose oxidase (EC 1.1.3.4).
  - O2 + beta-D-Glucose => H2O2 + D-Glucono-1,5-lactone; rate law Michaelis-Menten; Vmax 2000 M s^-1, Km(O2) 0.83 M
  - O2 + beta-D-Glucose => D-Glucono-1,5-lactone + H2O2; rate law Michaelis-Menten; Vmax 1150 M s^-1, Km(O2) 0.48 M
  - O2 + beta-D-Glucose => H2O2 + D-Glucono-1,5-lactone; rate law Michaelis-Menten; Vmax 590 M s^-1, Km(O2) 0.29 M
  - beta-D-Glucose + O2 => D-Glucono-1,5-lactone + H2O2; rate law Michaelis-Menten; Km(O2) 0.21 M, Vmax 235 M s^-1, concentration(unknown compound) 1.17e-05 M
  - beta-D-Glucose + O2 => H2O2 + D-Glucono-1,5-lactone; rate law Michaelis-Menten; Km(beta-D-Glucose) 0.12 M, Vmax 2000 M s^-1, concentration(beta-D-Glucose) 0.01 to 0.1 M
  - beta-D-Glucose + O2 => H2O2 + D-Glucono-1,5-lactone; rate law Michaelis-Menten; Vmax 1150 M s^-1, Km(beta-D-Glucose) 0.11 M, concentration(beta-D-Glucose) 0.01 to 0.1 M
  - beta-D-Glucose + O2 => H2O2 + D-Glucono-1,5-lactone; rate law Michaelis-Menten; Km(beta-D-Glucose) 0.11 M, Vmax 590 M s^-1, concentration(beta-D-Glucose) 0.01 to 0.1 M
  - O2 + beta-D-Glucose => D-Glucono-1,5-lactone + H2O2; rate law Michaelis-Menten; Km(beta-D-Glucose) 0.12 M, Vmax 235 M s^-1, concentration(beta-D-Glucose) 0.005 to 0.2 M, concentration(unknown compound) 1.17e-05 M
Aspergillus niger: glucose oxidase (EC 1.1.3.4), gox (P13006). Source: The chemical mechanism of action of glucose oxidase from Aspergillus niger (PMID 15228088).
  - beta-D-Glucose + O2 => D-Glucono-1,5-lactone + H2O2
  values for wildtype, pH 2.8, 25.0 °C: kcat/Km(O2) 1.56e+05 M^-1 s^-1, kcat/Km(O2) 1.983e+06 M^-1 s^-1
Penicillium amagasakiense: glucose oxidase (EC 1.1.3.4).
  - beta-D-Glucose + O2 => D-Glucono-1,5-lactone + H2O2; pH 6; kcat/Km(beta-D-Glucose) 2.7e+05 M^-1 s^-1, Km(beta-D-Glucose) 0.0044 M, kcat 1188 s^-1
  - O2 + beta-D-Glucose => D-Glucono-1,5-lactone + H2O2; pH 7; Km(beta-D-Glucose) 0.0067 M, kcat 1096 s^-1, kcat/Km(beta-D-Glucose) 1.64e+05 M^-1 s^-1
Penicillium amagasakiense: glucose oxidase (EC 1.1.3.4), P81156. Source: Structural and biochemical properties of glycosylated and deglycosylated glucose oxidase from Penicillium amagasakiense (PMID 9210339).
  - beta-D-Glucose + O2 => H2O2 + D-Glucono-1,5-lactone; pH 4; Km(beta-D-Glucose) 0.0165 M, kcat/Km(beta-D-Glucose) 7.6e+04 M^-1 s^-1, kcat 1253 s^-1
  - O2 + beta-D-Glucose => H2O2 + D-Glucono-1,5-lactone; pH 4.5; kcat 1291 s^-1, Km(beta-D-Glucose) 0.0071 M, kcat/Km(beta-D-Glucose) 1.82e+05 M^-1 s^-1
  - O2 + beta-D-Glucose => D-Glucono-1,5-lactone + H2O2; pH 4.5; kcat 1151 s^-1, Km(beta-D-Glucose) 0.0225 M, kcat/Km(beta-D-Glucose) 5.1e+04 M^-1 s^-1
  - beta-D-Glucose + O2 => D-Glucono-1,5-lactone + H2O2; pH 5; kcat 1389 s^-1, Km(beta-D-Glucose) 0.005 M, kcat/Km(beta-D-Glucose) 2.78e+05 M^-1 s^-1
  - beta-D-Glucose + O2 => H2O2 + D-Glucono-1,5-lactone; pH 6; kcat 1330 s^-1, kcat/Km(beta-D-Glucose) 2.58e+05 M^-1 s^-1, Km(beta-D-Glucose) 0.0052 M
  - O2 + beta-D-Glucose => D-Glucono-1,5-lactone + H2O2; pH 6; kcat/Km(beta-D-Glucose) 1.94e+05 M^-1 s^-1, kcat 1570 s^-1, Km(beta-D-Glucose) 0.0081 M
  - beta-D-Glucose + O2 => H2O2 + D-Glucono-1,5-lactone; pH 7; Km(beta-D-Glucose) 0.0064 M, kcat/Km(beta-D-Glucose) 1.7e+05 M^-1 s^-1, kcat 1085 s^-1
  - O2 + beta-D-Glucose => H2O2 + D-Glucono-1,5-lactone; pH 8; kcat/Km(beta-D-Glucose) 1.12e+05 M^-1 s^-1, kcat 212 s^-1, Km(beta-D-Glucose) 0.0019 M
  - beta-D-Glucose + O2 => H2O2 + D-Glucono-1,5-lactone; pH 8; kcat/Km(beta-D-Glucose) 7.8e+04 M^-1 s^-1, Km(beta-D-Glucose) 0.002 M, kcat 155 s^-1
Penicillium amagasakiense: glucose oxidase (EC 1.1.3.4), P81156. Source: Structural and kinetic properties of nonglycosylated recombinant Penicillium amagasakiense glucose oxidase expressed in Escherichia coli (PMID 9546178).
  - O2 + beta-D-Glucose => D-Glucono-1,5-lactone + H2O2; rate law Michaelis-Menten; recombinant; pH 6, 25 °C; kcat 2003 s^-1, Km(beta-D-Glucose) 0.0062 ± 0.0005 M, concentration(beta-D-Glucose) 0 to 0.1 M, Vmax 0.01543 ± 0.00015 mol s^-1 g^-1, kcat/Km(beta-D-Glucose) 3.23e+05 M^-1 s^-1
  - O2 + beta-D-Glucose => D-Glucono-1,5-lactone + H2O2; rate law Michaelis-Menten; pH 6, 25 °C; kcat/Km(beta-D-Glucose) 3.09e+05 M^-1 s^-1, Km(beta-D-Glucose) 0.0063 ± 0.0005 M, Vmax 0.01502 ± 0.0002 mol s^-1 g^-1, concentration(beta-D-Glucose) 0 to 0.1 M, kcat 1949 s^-1
Phanerochaete chrysosporium: glucose oxidase (EC 1.1.3.4). Source: Purification and characterization of glucose oxidase from ligninolytic cultures of Phanerochaete chrysosporium (PMID 3957868).
  - O2 + beta-D-Glucose => D-Glucono-1,5-lactone + H2O2; tissue mycelium; rate law Michaelis-Menten; pH 4.5, 37 °C; concentration(O2) 0.0016 M, Km(beta-D-Glucose) 0.038 M, concentration(beta-D-Glucose) 0.002 to 0.125 M, Vmax 0.00025 M s^-1, Vmax/Km(beta-D-Glucose) 0.006583 s^-1
  - O2 + beta-D-Glucose => H2O2 + D-Glucono-1,5-lactone; tissue mycelium; rate law Michaelis-Menten; pH 4.5, 37 °C; Km(O2) 0.00095 M, concentration(beta-D-Glucose) 0.1 M